# acetohydroxy acid isomeroreductase (Ketol-acid reductoisomerase, ilvC, UniProt P05793)

Organism: Escherichia coli K-12
EC: 1.1.1.86
Copies in the complex: 4

## Function
Involved in oxidation-reduction process. (R)-2,3-dihydroxy-3-methylbutanoate + NADP(+) = (S)-2-hydroxy-2-methyl-3-oxobutanoate + NADPH.

## Reactions catalysed
(R)-2,3-Dihydroxy-isovalerate + Hydrogen Ion + NADPH => NADP + (R) 2,3-Dihydroxy-3-methylvalerate
(S)-2-Aceto-2-hydroxybutanoic acid + NADPH + Hydrogen Ion => NADP + (R) 2,3-Dihydroxy-3-methylvalerate
2-dehydropantoate + NADPH + Hydrogen Ion => NADP + (R)-pantoate
(S)-2-Acetolactate + Hydrogen Ion + NADPH => NADP + (R)-2,3-Dihydroxy-isovalerate
(S)-2-Acetolactate <=> 3-Hydroxy-3-methyl-2-oxobutanoic acid